cyanide detoxification I (MetaCyc pathway)

3 reactions in ModelSEED biochemistry, ordered through shared intermediates.

1. L-Asparagine <=> H2O + L-3-Cyanoalanine
  L-asparagine hydro-lyase (3-cyanoalanine-forming), rxn00937; EC 4.2.1.65
2. 2 H2O + L-3-Cyanoalanine <=> NH3 + L-Aspartate
  3-Cyano-L-alanine aminohydrolase, rxn00343; EC 3.5.5.4
3. L-Cysteine + HCN => H+ + H2S + L-3-Cyanoalanine
  L-cysteine hydrogen-sulfide-lyase (adding HCN), rxn02516; EC 4.4.1.9

Classes: Cyanide Detoxification; L-asparagine Biosynthesis; Degradation/Utilization/Assimilation-Other; Detoxification; Proteinogenic Amino Acid Biosynthesis; Amino Acid Biosynthesis; Degradation/Utilization/Assimilation

Contains: cyanide degradation